RHEA:63808: spermidine + citrate + ATP = N(8)-citryl-spermidine + AMP + diphosphate + H(+)

Left side:
- spermidine [spermidine(3+)]: CHEBI:57834; formula C7H22N3, charge 3; SMILES [NH3+]CCCC[NH2+]CCC[NH3+]
- citrate [citrate(3−)]: CHEBI:16947; formula C6H5O7, charge -3; SMILES O=C([O-])CC(O)(CC(=O)[O-])C(=O)[O-]
- ATP [ATP(4−)]: CHEBI:30616; formula C10H12N5O13P3, charge -4; SMILES Nc1ncnc2c1ncn2[C@@H]1O[C@H](COP(=O)([O-])OP(=O)([O-])OP(=O)([O-])[O-])[C@@H](O)[C@H]1O
Right side:
- N(8)-citryl-spermidine [N-citryl-spermidine zwitterion]: CHEBI:149586; formula C13H25N3O6, charge 0; SMILES [NH3+]CCC[NH2+]CCCCNC(=O)CC(O)(CC(=O)[O-])C(=O)[O-]
- AMP [adenosine 5'-monophosphate(2−)]: CHEBI:456215; formula C10H12N5O7P, charge -2; SMILES Nc1ncnc2c1ncn2[C@@H]1O[C@H](COP(=O)([O-])[O-])[C@@H](O)[C@H]1O
- diphosphate [diphosphate(3−)]: CHEBI:33019; formula HO7P2, charge -3; SMILES O=P([O-])([O-])OP(=O)([O-])O
- H(+) [hydron]: CHEBI:15378; formula H, charge 1; SMILES [H+]
Reaction SMILES (left to right): [NH3+]CCCC[NH2+]CCC[NH3+].O=C([O-])CC(O)(CC(=O)[O-])C(=O)[O-].NC1=NC=NC2=C1N=CN2[C@@H]1O[C@H](COP(=O)([O-])OP(=O)([O-])OP(=O)([O-])[O-])[C@@H](O)[C@H]1O>>[NH3+]CCC[NH2+]CCCCNC(=O)CC(O)(CC(=O)[O-])C(=O)[O-].NC1=NC=NC2=C1N=CN2[C@@H]1O[C@H](COP(=O)([O-])[O-])[C@@H](O)[C@H]1O.O=P([O-])([O-])OP(=O)([O-])O.[H+]
Status: approved, chemically balanced.
Cross-references: MetaCyc RXN-10680; KEGG R12596

Enzymes curated in Swiss-Prot (1 proteins, 1 organisms):
- Bacillus anthracis: asbA, Spermidine-citrate ligase (A0A0F7RJ52; experimental; PMID:17579415, PMID:19259597, PMID:22408253)

Literature: PMID:17579415
